Ligand: ALOX5
Organism: Homo sapiens
Protein name: Polyunsaturated fatty acid 5-lipoxygenase

Receptors in cell-cell communication lists:
ALOX5AP (Arachidonate 5-lipoxygenase-activating protein): listed by CellPhoneDB (via LIANA); most lists have ligand and receptor the other way round
CYSLTR1 (Cysteinyl leukotriene receptor 1): listed by Pavlicev 2017
CYSLTR2 (Cysteinyl leukotriene receptor 2): listed by Pavlicev 2017
FPR2 (N-formyl peptide receptor 2): listed by Pavlicev 2017